Curated chemical-gene interactions, Comparative Toxicogenomics Database
Organism: Gobiocypris rarus

The compound results in decreased expression of mRNA:
- CYP11A, CYP19B, LHR (PMID 25108122)

Compound: butachlor (MeSH C054409)
